Organisms with evidence: Streptomyces sp. FR-008, Arabidopsis thaliana, Homo sapiens, Mycobacterium tuberculosis H37Rv, Chloroflexus aurantiacus, Acidianus brierleyi, Escherichia coli str. K-12 substr. MG1655, Metallosphaera sedula
Source: MetaCyc
The source copy stores no step order; order and directions below are inferred from shared metabolites.

Steps:
1. 4-aminobenzoate + ATP + coenzyme A => 4-aminobenzoyl-CoA + ADP + phosphate (EC 6.2.1.-)
   enzyme: 4-aminobenzoate--CoA ligase [Streptomyces sp. FR-008], encoded by fscA (Q6W5Q3)
2. acetyl-CoA + a [carboxyl-carrier protein dimer]-N6-carboxybiotinyl-L-lysine => malonyl-CoA + a [biotin carboxyl-carrier-protein dimer]-N6-biotinyl-L-lysine (EC 2.1.3.15)
   enzyme: acetyl-CoA carboxylase [Arabidopsis thaliana], encoded by ACCD (AtCg00500) + CAC3 (At2g38040); located in chloroplast
   enzyme: biotin carboxylase [Homo sapiens], encoded by ACC2 (O00763); located in membrane, mitochondrion, nucleus, cytoplasm
   enzyme: acetyl/propionyl-coa carboxylase alpha chain [Mycobacterium tuberculosis], encoded by accD6 (Rv2247) + accA3 (Rv3285)
   enzyme: acetyl-CoA carboxyltransferase [Chloroflexus aurantiacus], encoded by accD (Caur_1648) + accA (A9WBQ8)
   enzyme: acetyl-CoA carboxylase [Homo sapiens], encoded by ACC1 (Q13085); located in cytoskeleton, cytosol, mitochondrion, cytoplasm, nucleolus
   enzyme: acetyl CoA carboxytransferase [Acidianus brierleyi], encoded by accB (Q877I4) + accC (Q877I5) + pccB (Q877I3); activated by Mg2+ (allosteric); inhibited by (R)-methylmalonyl-CoA, succinyl-CoA, coenzyme A, malonyl-CoA
   enzyme: acetyl-CoA carboxyltransferase [Escherichia coli], encoded by accA (b0185) + accD (b2316); inhibited by dethiobiotin (noncompetitive), an acyl-[acyl-carrier protein], moiramide B (competitive), a pyrrolidine dione; located in cytosol
   enzyme: acetyl-CoA carboxytransferase [Metallosphaera sedula], encoded by Msed_1375 (A4YGI1) + Msed_0148 (A4YD23) + Msed_0147 (A4YD22)
3. 4-aminobenzoyl-CoA + 15 malonyl-CoA + 4 (S)-methylmalonyl-CoA + 28 NADPH + 47 H+ => candicinolide + 20 coenzyme A + 15 CO2 + 16 H2O + 28 NADP+ (EC 2.3.1.-)
   enzyme: candicidin polyketide synthase [Streptomyces sp. FR-008], encoded by fscA (Q6W5Q3) + fscB (Q6W5P9) + fscC (Q6W5Q0) + fscD (Q6W5P6) + fscE (Q6W5P7) + fscTE (Q6W5Q5)
   follows step 1
4. candicinolide + 3 oxygen + 6 reduced ferredoxin [iron-sulfur] cluster + 5 H+ => 18-carboxy candicinolide + 4 H2O + 6 oxidized ferredoxin [iron-sulfur] cluster (EC 1.14.15.-)
   enzyme: candicinolide 18-monooxygenase [Streptomyces sp. FR-008], encoded by fscP (Q6W5Q7)
5. 18-carboxy candicinolide + oxygen + a reduced unknown electron carrier => demycosaminyl-candicidin III + H2O + an oxidized unknown electron carrier
   enzyme: 18-carboxy candicinolide monooxygenase [Streptomyces sp. FR-008], encoded by fscO (Q6W5R5)
6. GDP-mycosamine + demycosaminyl-candicidin III => candicidin III + GDP + H+ (EC 2.4.1.-)
   enzyme: mycosamine glycosyltransferase [Streptomyces sp. FR-008], encoded by fscMI (Q6W5Q9)

Genes (23): fscA, ACCD, CAC3, ACC2, accD6, accA3, accD, accA, ACC1, accB, accC, pccB, Msed_1375, Msed_0148, Msed_0147, fscB, fscC, fscD, fscE, fscTE, fscP, fscO, fscMI

This is the pathway candicidin biosynthesis

Identifier: PWY-6722
Pathway class: Antibiotic Biosynthesis
Part of: superpathway of candicidin biosynthesis
Expected taxonomic range: Streptomyces
